EC 3.4.21.92: Endopeptidase Clp (BRENDA) (part 5 of 5)
Reaction: Hydrolysis of proteins to small peptides in the presence of ATP and Mg2+. alpha-Casein is the usual test substrate. In the absence of ATP, only oligopeptides shorter than five residues are hydrolysed (such as succinyl-Leu-Tyr-/-NHMec; and Leu-Tyr-Leu-/-Tyr-Trp, in which cleavage of the -Tyr-/-Leu- and -Tyr-/-Trp bonds also occurs)

Purification:
- a subcomplex of ClpP can be produced by dissociation, comprising ClpP1 and ClpR1, 2, 3 and 4, similar to the ClpR-ring described in land plants. Purified ClpP preparation also contains two ClpT subunits, ClpT3 and ClpT4, which like the land plant ClpT1 and ClpT2 show 2 Clp-N domains; Chlamydomonas reinhardtii [Derrien 2012]
- by anion exchange and gel filtration; Helicobacter pylori [Kim 2008]
- by immunoprecipitation; Synechococcus elongatus [Stanne 2007]
- ClpA; Escherichia coli [Maurizi 1994, Hwang 1988, Katayama 1988, Maurizi 1990b]
- ClpA, ClpAP, Clp-SC; Escherichia coli [Ishikawa 2001]
- ClpP; Escherichia coli [Maurizi 1990a, Maurizi 1994, Hwang 1988, Maurizi 1990b]
- ClpP-His6, ClpA and ClpPDELTAN; Escherichia coli [Jennings 2008]
- ClpP3/R complex purified on Ni2+ affinity column and by gel filtration, purification of ClpC and ClpS1; Synechococcus elongatus [Andersson 2009]
- ClpX; Escherichia coli [Wojtkowiak 1993, Gottesman 1993]
- glutathione-sepharose 4B bead column chromatography; Plasmodium falciparum [Lin 2009]
- of the recombinant proteins by Ni2+-NTA chromatography and gel filtration, untagged protein by phenyl sepharose and Sephacryl 16/60 S-300 column chromatography; Escherichia coli [Farrell 2007]
- partial; Escherichia coli [Katayama-Fujimura 1987]
- SSD domains of the ATPase activity; Escherichia coli [Smith 1999]
- using Ni-NTA chromatography; Bacillus subtilis [Lee 2011]

Application:
- analysis (development of a ClpXP protein degradation systemusing purified ClpXP in a cell-free transcription-translation system); Escherichia coli [Shi 2018]
- drug development (synthetic beta-lactones as novel inhibitors for specific and selective targeting of the key virulence regulator ClpP); Staphylococcus aureus [Boettcher 2008]
- medicine (ATP-dependent Clp protease proteolytic subunit 2 displays potent immunogenicity. In tuberculosis patients, both the levels of ClpP2 antigen and antibody are increased. ClpP2 antigens may be used as a biomarker in tuberculosis pathogenesis); Mycobacterium tuberculosis [Li 2014]
- medicine (C. jejuni is the principal cause of bacterial food-borne gastroenteritis in humans. ClpP may be a suitable target of new intervention strategies aimed at reducing C. jejuni in poultry production. The growth of the ClpP mutant is impaired at high temperature and at conditions that are known to increase the level of misfolded proteins); Campylobacter jejuni [Cohn 2007]
- medicine (ClpP activation is an effective means of controlling the replication of Mycobacterium tuberculosis); Mycobacterium tuberculosis [Ollinger 2012]
- medicine (ClpP as antibacterial drug target); Escherichia coli, Streptococcus pneumoniae, Mycobacterium tuberculosis, Plasmodium falciparum [Yu 2007]
- medicine (ClpP is expressed in vivo during mild and paucibacillary paratuberculosis infection in sheep); Mycobacterium avium subsp. paratuberculosis [Gumber 2009]
- medicine (ClpP proteolytic activity is strongly involved in the pathogenicity of S. aureus and adaptation of the pathogen to several stresses); Staphylococcus aureus [Michel 2006]
- medicine (correlative effect of Lon and ClpP upregulation on loss of mitochondrial Fe-S proteins during the progression of Friedreich ataxia suggesting that Fe-S proteins are potential targets of Lon and ClpP proteases in Friedreich ataxia); Mus musculus [Guillon 2009]
- medicine (immunizing mice intranasally with a mixture of ClpP and CbpA (choline binding protein A) elicites better protection than that of immunizing either single ClpP or CbpA); Streptococcus pneumoniae TIGR4 [Cao 2009]
- medicine (induction of Bacillus subtilis genes controlled by the extracytoplasmic function alternative sigma factor W is strongly impaired in a strain deleted for the ClpP peptidase gene); Bacillus subtilis [Zellmeier 2006]
- medicine (protective efficacy of mucosal immunization with ClpP as a promising pneumococcal protein antigen); Streptococcus pneumoniae TIGR4 [Cao 2008]
- medicine (reducing the levels of mitochondrial ClpP or ClpX renders human cancer cells more sensitive to cisplatin. ClpP levels are elevated in cervical carcinoma cells (KB-CP20) and hepatoma cells (BEL-7404-CP20) independently selected for cisplatin resistance); Homo sapiens [Zhang 2016]
- medicine (treatment with ClpP inhibits cell growth and induces apoptosis in SK-N-SH neuroblastoma cells. Treatment results in hypodiploid DNA contents, increased Bax/Bcl-2 ratio and induction of reactive oxygen species production. The release of cytochrome c from mitochondria into the cytosol, is not observed in ClpP-treated cells. Pretreatment with Z-Val-Ala-Asp-fluoromethylketone, a broad spectrum caspase inhibitor, cannot rescue apoptotic cells from ClpP toxicity. Caspase-3 and -8 activation and cleavage of PARP are not detected. Caspase independent apoptosis-inducing factor is released from mitochondria and translocated to the nucleus in response to ClpP. ClpP treatment results in the increase of p53 activity, and cytoplasmic p53 levels are increased by ClpP); Streptococcus pneumoniae [Lee 2013]

Names used:
- ATP-dependent caseinolytic protease; Arabidopsis thaliana [Sjoegren 2011]
- ATP-dependent Clp protease proteolytic subunit 1; Mycobacterium tuberculosis [Personne 2013]
- ATP-dependent Clp protease proteolytic subunit 2; Mycobacterium tuberculosis [Li 2014, Personne 2013]
- BsClpP; Bacillus subtilis [Lee 2011]
- Caseinolytic protease; Streptococcus pneumoniae TIGR4, Plasmodium falciparum, Bacillus subtilis, Escherichia coli [Cao 2008, Cao 2009, Lin 2009, Alexopoulos 2012]
- CLP; Plasmodium falciparum, Arabidopsis thaliana [Lin 2009, Sjoegren 2011]
- Clp protease; Arabidopsis thaliana, Salmonella enterica subsp. enterica serovar Typhimurium, Escherichia coli, Pseudomonas aeruginosa, Rhodobacter capsulatus, Enterococcus faecalis, Streptococcus pyogenes, Myxococcus xanthus, Streptomyces coelicolor, Helicobacter pylori, Clostridium acetobutylicum, Porphyromonas gingivalis, Populus tremula, Bordetella pertussis, Deinococcus radiodurans, Listeria monocytogenes, Chlorobaculum tepidum, Shewanella putrefaciens, Chlamydomonas reinhardtii, Chlorella vulgaris, Cyanophora paradoxa, Epifagus virginiana, Fritillaria agrestis, Haemophilus influenzae, Homo sapiens, Lactococcus lactis, Solanum lycopersicum, Marchantia polymorpha, Mus musculus, Bacillus subtilis, Nicotiana tabacum, Oryza sativa, Paracoccus denitrificans, Pinus contorta, Pinus thunbergii, Streptococcus salivarius, Synechococcus sp., Synechocystis sp., Borreliella burgdorferi, Treponema pallidum, Triticum aestivum, Yersinia enterocolitica, Zea mays, Caenorhabditis elegans, Caulobacter vibrioides, Chlamydia trachomatis, Chlamydomonas moewusii, Mycobacterium tuberculosis, Aquifex aeolicus, Pisum sativum, Campylobacter jejuni, Streptococcus pneumoniae, Plasmodium falciparum, Synechococcus elongatus [Peltier 2001, Porankiewicz 1999, Halperin 2001, Smith 1999, Ishikawa 2001, Nakagawara 2007, Cohn 2007, Yu 2007, Stanne 2007, Zellmeier 2006, Sjoegren 2006, Andersson 2009]
- Clp proteolytic subunit; Campylobacter jejuni, Escherichia coli [Cohn 2007, Yu 2007]
- ClpA; Escherichia coli, Synechococcus elongatus, Helicobacter pylori [Smith 1999, Jennings 2008, Andersson 2009, Kim 2008]
- ClpAP; Escherichia coli, Bradyrhizobium japonicum [Jennings 2008, Bonnet 2013]
- ClpAP protease; Escherichia coli [Ishikawa 2001]
- ClpB; Escherichia coli [Smith 1999]
- ClpC; Listeria monocytogenes, Synechococcus elongatus, Bacillus subtilis [Porankiewicz 1999, Andersson 2009, Hahn 2009, Trentini 2016]
- ClpC ATPase; Bacillus subtilis [Prepiak 2007]
- ClpC1; Arabidopsis thaliana, Mycobacterium tuberculosis [Wu 2010, Marsee 2018]
- ClpCP protease; Bacillus subtilis [Prepiak 2007]
- ClpCP3/R protease; Synechococcus elongatus [Andersson 2009]
- ClpE; Bacillus subtilis [Hahn 2009]
- ClpP; Escherichia coli, Staphylococcus aureus, Synechococcus elongatus, Helicobacter pylori, Streptococcus pneumoniae TIGR4, Bacillus subtilis, Homo sapiens, Mycobacterium avium subsp. paratuberculosis, Streptococcus mutans, Chlamydomonas reinhardtii, Streptococcus pneumoniae [Jennings 2008, Boettcher 2008, Andersson 2009, Kim 2008, Cao 2008, Hahn 2009, Hansen 2008, Cao 2009, Gumber 2009, Geiger 2011, Camberg 2011, Effantin 2010, Lee 2010, Nager 2011, Kajfasz 2011, Cohn 2011, Kimber 2010, Derrien 2012, Lee 2013, Alexopoulos 2012, Trentini 2016]
- ClpP (proteolytic complex); Bacillus subtilis [Frees 2007]
- ClpP cyanobacteria have many ClpP paralogs plus a ClpP variant, ClpP1, ClpP2, ClpP3, ClpR, ClpX, ClpS1 and ClpS2; Synechococcus elongatus [Stanne 2007]
- ClpP Peptidase; Bacillus subtilis, Escherichia coli [Zellmeier 2006, Maillard 2011]
- ClpP Protease; Staphylococcus aureus, Mus musculus, Pseudomonas fluorescens, Escherichia coli, Bacillus subtilis [Michel 2006, Guillon 2009, de Bruijn 2009, Religa 2011, Alexopoulos 2012]
- ClpP protease complex; Arabidopsis thaliana [Peltier 2001]
- ClpP1; Mycobacterium tuberculosis [Personne 2013]
- ClpP1 protease; Mycobacterium tuberculosis [Ollinger 2012]
- ClpP1P2; Mycobacterium tuberculosis [Leodolter 2015]
- ClpP2; Mycobacterium tuberculosis [Li 2014, Personne 2013]
- ClpP2 protease; Mycobacterium tuberculosis [Ollinger 2012]
- ClpP3; Synechococcus elongatus [Andersson 2009, Tryggvesson 2012]
- ClpP3/R complex; Synechococcus elongatus [Andersson 2009]
- ClpQ; Escherichia coli [Porankiewicz 1999]
- ClpR; Synechococcus elongatus [Andersson 2009]
- ClpS1; Arabidopsis thaliana, Synechococcus elongatus [Peltier 2001, Andersson 2009]
- ClpX; Escherichia coli, Helicobacter pylori, Salmonella enterica [Smith 1999, Kim 2008, Cordova 2014, Sato 2014]
- ClpX2; Azotobacter vinelandii [Martinez-Noel 2011]
- ClpXP; Dickeya dadantii, Escherichia coli [Li 2010, Sen 2013]
- ClpXP (ATP dependent protease); Escherichia coli [Farrell 2007]
- ClpXP protease; Escherichia coli [Kitagawa 2011]
- ClpY; Escherichia coli [Smith 1999]
- CplC; Streptococcus thermophilus [Wahl 2014]
- endopeptidase Clp; Staphylococcus aureus, Bacillus subtilis [Michel 2006, Zellmeier 2006]
- heat-shock protease ClpP; Escherichia coli [Jana 2009]
- nClpP7; Arabidopsis thaliana [Peltier 2001]
- nClpP8; Arabidopsis thaliana [Peltier 2001]
- PfClpP; Plasmodium falciparum [El Bakkouri 2010]

Specific activity (µmol/min/mg):
- additional information; Escherichia coli [Gottesman 1993]

Organism:
- wild type and mutants with deleted ClpP1 and ClpP2 genes; Synechococcus elongatus [Stanne 2007]

References:
[Maurizi 1990a] Maurizi, M.R.; Clark, W.P.; Katayama, Y.; Rudikoff, S.; Pumphrey, J.; Bowers, B.; Gottesman, S. Sequence and structure of Clp P, the proteolytic component of the ATP-dependent Clp protease of Escherichia coli (1990), J. Biol. Chem., 265, 12536-12545.
[Maurizi 1994] Maurizi, M.R.; Thompson, M.W.; Singh, S.K.; Kim, S.H. Endopeptidase Clp: ATP-dependent Clp protease from Escherichia coli (1994), Methods Enzymol., 244, 314-331.
[Hwang 1988] Hwang, B.J.; Woo, K.M.; Goldberg, A.L.; Chung, C.H. Protease Ti, a new ATP-dependent protease in Escherichia coli, contains protein-activated ATPase and proteolytic functions in distinct subunits (1988), J. Biol. Chem., 263, 8727-8734.
[Katayama-Fujimura 1987] Katayama-Fujimura, Y.; Gottesman, S.; Maurizi, M.R. A multiple-component, ATP-dependent protease from Escherichia coli (1987), J. Biol. Chem., 262, 4477-4485.
[Katayama 1988] Katayama, Y.; Gottesman, S.; Pumphrey, J.; Rudikoff, S.; Clark, W.P.; Mauritzi, M.R. The two-component, ATP-dependent Clp protease of Escherichia coli. Purification, cloning, and mutational analysis of the ATP-binding component (1988), J. Biol. Chem., 263, 15226-15236.
[Wojtkowiak 1993] Wojtkowiak, D.; Geogopoulos, C.; Zylicz, M. Isolation and characterization of ClpX, a new ATP-dependent specificity component of the Clp protease of Escherichia coli (1993), J. Biol. Chem., 268, 22609-22617.
[Gottesman 1993] Gottesman, S.; Clark, W.P.; de Crecy-Lagard, V.; Maurizi, M.R. ClpX, an alternative subunit for the ATP-dependent Clp protease of Escherichia coli. Sequence and in vivo activities (1993), J. Biol. Chem., 268, 22618-22626.
[Maurizi 1990b] Maurizi, M.R.; Clark, W.P.; Kim, S.H.; Gottesman, S. Clp P represents a unique family of serine proteases (1990), J. Biol. Chem., 265, 12546-12552.
[Peltier 2001] Peltier, J.B.; Ytterberg, J.; Liberles, D.A.; Roepstorff, P.; van Wijk, K.J. Identification of a 350-kDa ClpP protease complex with 10 different Clp isoforms in chloroplasts of Arabidopsis thaliana (2001), J. Biol. Chem., 276, 16318-16327.
[Porankiewicz 1999] Porankiewicz, J.; Wang, J.; Clarke, A.K. New insights into the ATP-dependent Clp protease: Escherichia coli and beyond (1999), Mol. Microbiol., 32, 449-458.
[Halperin 2001] Halperin, T.; Ostersetzer, O.; Adam, Z. ATP-dependent association between subunits of Clp protease in pea chloroplasts (2001), Planta, 213, 614-619.
[Smith 1999] Smith, C.K.; Baker, T.A.; Sauer, R.T. Lon and Clp family proteases and chaperones share homologous substrate-recognition domains (1999), Proc. Natl. Acad. Sci. USA, 96, 6678-6682.
[Ishikawa 2001] Ishikawa, T.; Beuron, F.; Kessel, M.; Wickner, S.; Maurizi, M.R.; Steven, A.C. Translocation pathway of protein substrates in ClpAP protease (2001), Proc. Natl. Acad. Sci. USA, 98, 4328-4333.
[Nakagawara 2007] Nakagawara, E.; Sakuraba, Y.; Yamasato, A.; Tanaka, R.; Tanaka, A. Clp protease controls chlorophyll b synthesis by regulating the level of chlorophyllide a oxygenase (2007), Plant J., 49, 800-809.
[Cohn 2007] Cohn, M.T.; Ingmer, H.; Mulholland, F.; J?rgensen, K.; Wells, J.M.; Br?ndsted, L. Contribution of conserved ATP-dependent proteases of Campylobacter jejuni to stress tolerance and virulence (2007), Appl. Environ. Microbiol., 73, 7803-7813.
[Yu 2007] Yu, A.Y.; Houry, W.A. ClpP: a distinctive family of cylindrical energy-dependent serine proteases (2007), FEBS Lett., 581, 3749-3757.
[Michel 2006] Michel, A.; Agerer, F.; Hauck, C.R.; Herrmann, M.; Ullrich, J.; Hacker, J.; Ohlsen, K. Global regulatory impact of ClpP protease of Staphylococcus aureus on regulons involved in virulence, oxidative stress response, autolysis, and DNA repair (2006), J. Bacteriol., 188, 5783-5796.
[Stanne 2007] Stanne, T.M.; Pojidaeva, E.; Andersson, F.I.; Clarke, A.K. Distinctive types of ATP-dependent Clp proteases in cyanobacteria (2007), J. Biol. Chem., 282, 14394-14402.
[Farrell 2007] Farrell, C.M.; Baker, T.A.; Sauer, R.T. Altered specificity of a AAA+ protease (2007), Mol. Cell, 25, 161-166.
[Prepiak 2007] Prepiak, P.; Dubnau, D. A peptide signal for adapter protein-mediated degradation by the AAA+ protease ClpCP (2007), Mol. Cell, 26, 639-647.
[Zellmeier 2006] Zellmeier, S.; Schumann, W.; Wiegert, T. Involvement of Clp protease activity in modulating the Bacillus subtilissigmaw stress response (2006), Mol. Microbiol., 61, 1569-1582.
[Frees 2007] Frees, D.; Savijoki, K.; Varmanen, P.; Ingmer, H. Clp ATPases and ClpP proteolytic complexes regulate vital biological processes in low GC, Gram-positive bacteria (2007), Mol. Microbiol., 63, 1285-1295.
[Sjoegren 2006] Sjoegren, L.L.; Stanne, T.M.; Zheng, B.; Sutinen, S.; Clarke, A.K. Structural and functional insights into the chloroplast ATP-dependent Clp protease in Arabidopsis (2006), Plant Cell, 18, 2635-2649.
[Jennings 2008] Jennings, L.D.; Bohon, J.; Chance, M.R.; Licht, S. The ClpP N-terminus coordinates substrate access with protease active site reactivity (2008), Biochemistry, 47, 11031-11040.
[Jana 2009] Jana, B.; Panja, S.; Saha, S.; Basu, T. Mechanism of protonophores-mediated induction of heat-shock response in Escherichia coli (2009), BMC Microbiol., 9, 20.
[Guillon 2009] Guillon, B.; Bulteau, A.L.; Wattenhofer-Donze, M.; Schmucker, S.; Friguet, B.; Puccio, H.; Drapier, J.C.; Bouton, C. Frataxin deficiency causes upregulation of mitochondrial Lon and ClpP proteases and severe loss of mitochondrial Fe-S proteins (2009), FEBS J., 276, 1036-1047.
[Boettcher 2008] Boettcher, T.; Sieber, S.A. Beta-lactones as specific inhibitors of ClpP attenuate the production of extracellular virulence factors of Staphylococcus aureus (2008), J. Am. Chem. Soc., 130, 14400-14401.
[de Bruijn 2009] de Bruijn, I.; Raaijmakers, J.M. Regulation of cyclic lipopeptide biosynthesis in Pseudomonas fluorescens by the ClpP protease (2009), J. Bacteriol., 191, 1910-1923.
[Andersson 2009] Andersson, F.I.; Tryggvesson, A.; Sharon, M.; Diemand, A.V.; Classen, M.; Best, C.; Schmidt, R.; Schelin, J.; Stanne, T.M.; Bukau, B.; Robinson, C.V.; Witt, S.; Mogk, A.; Clarke, A.K. Structure and function of a novel type of ATP-dependent CLP protease (2009), J. Biol. Chem., 284, 13519-13532.
[Kim 2008] Kim, D.Y.; Kim, K.K. The structural basis for the activation and peptide recognition of bacterial ClpP (2008), J. Mol. Biol., 379, 760-771.
[Cao 2008] Cao, J.; Chen, T.; Li, D.; Wong, C.K.; Chen, D.; Xu, W.; Zhang, X.; Lam, C.W.; Yin, Y. Mucosal immunization with purified ClpP could elicit protective efficacy against pneumococcal pneumonia and sepsis in mice (2008), Microbes Infect., 10, 1536-1542.
[Hahn 2009] Hahn, J.; Kramer, N.; Briley, K.; Dubnau, D. McsA and B mediate the delocalization of competence proteins from the cell poles of Bacillus subtilis (2009), Mol. Microbiol., 72, 202-215.
[Hansen 2008] Hansen, J.; Corydon, T.J.; Palmfeldt, J.; Duerr, A.; Fontaine, B.; Nielsen, M.N.; Christensen, J.H.; Gregersen, N.; Bross, P. Decreased expression of the mitochondrial matrix proteases Lon and ClpP in cells from a patient with hereditary spastic paraplegia (SPG13) (2008), Neuroscience, 153, 474-482.
[Cao 2009] Cao, J.; Gong, Y.; Li, D.; Yin, N.; Chen, T.; Xu, W.; Zhang, X.; Yin, Y. CD4(+) T lymphocytes mediated protection against invasive pneumococcal infection induced by mucosal immunization with ClpP and CbpA (2009), Vaccine, 27, 2838-2844.
[Gumber 2009] Gumber, S.; Taylor, D.L.; Whittington, R.J. Evaluation of the immunogenicity of recombinant stress-associated proteins during Mycobacterium avium subsp. paratuberculosis infection: Implications for pathogenesis and diagnosis (2009), Vet. Microbiol., 137, 290-296.
[Lin 2009] Lin, W.; Chan, M.; Sim, T.S. Atypical caseinolytic protease homolog from Plasmodium falciparum possesses unusual substrate preference and a functional nuclear localization signal (2009), Parasitol. Res., 105, 1715-1722.
[Geiger 2011] Geiger, S.; Boettcher, T.; Sieber, S.; Cramer, P. A conformational switch underlies ClpP protease function (2011), Angew. Chem. Int. Ed. Engl., 50, 5749-5752.
[Wu 2010] Wu, H.; Ji, Y.; Du, J.; Kong, D.; Liang, H.; Ling, H.Q. ClpC1, an ATP-dependent Clp protease in plastids, is involved in iron homeostasis in Arabidopsis leaves (2010), Ann. Bot., 105, 823-833.
[Maillard 2011] Maillard, R.A.; Chistol, G.; Sen, M.; Righini, M.; Tan, J.; Kaiser, C.M.; Hodges, C.; Martin, A.; Bustamante, C. ClpX(P) generates mechanical force to unfold and translocate its protein substrates (2011), Cell, 145, 459-469.
[Religa 2011] Religa, T.L.; Ruschak, A.M.; Rosenzweig, R.; Kay, L.E. Site-directed methyl group labeling as an NMR probe of structure and dynamics in supramolecular protein systems: applications to the proteasome and to the ClpP protease (2011), J. Am. Chem. Soc., 133, 9063-9068.
[Camberg 2011] Camberg, J.L.; Hoskins, J.R.; Wickner, S. The interplay of ClpXP with the cell division machinery in Escherichia coli (2011), J. Bacteriol., 193, 1911-1918.
[Ollinger 2012] Ollinger, J.; OMalley, T.; Kesicki, E.A.; Odingo, J.; Parish, T. Validation of the essential ClpP protease in Mycobacterium tuberculosis as a novel drug target (2012), J. Bacteriol., 194, 663-668.
[Effantin 2010] Effantin, G.; Maurizi, M.R.; Steven, A.C. Binding of the ClpA unfoldase opens the axial gate of ClpP peptidase (2010), J. Biol. Chem., 285, 14834-14840.
[Lee 2010] Lee, M.E.; Baker, T.A.; Sauer, R.T. Control of substrate gating and translocation into ClpP by channel residues and ClpX binding (2010), J. Mol. Biol., 399, 707-718.
[El Bakkouri 2010] El Bakkouri, M.; Pow, A.; Mulichak, A.; Cheung, K.L.; Artz, J.D.; Amani, M.; Fell, S.; de Koning-Ward, T.F.; Goodman, C.D.; McFadden, G.I.; Ortega, J.; Hui, R.; Houry, W.A. The Clp chaperones and proteases of the human malaria parasite Plasmodium falciparum (2010), J. Mol. Biol., 404, 456-477.
[Nager 2011] Nager, A.R.; Baker, T.A.; Sauer, R.T. Stepwise unfolding of a beta-barrel protein by the AAA+ ClpXP protease (2011), J. Mol. Biol., 413, 4-16.
[Kajfasz 2011] Kajfasz, J.K.; Abranches, J.; Lemos, J.A. Transcriptome analysis reveals that ClpXP proteolysis controls key virulence properties of Streptococcus mutans (2011), Microbiology, 157, 2880-2890.
[Kitagawa 2011] Kitagawa, R.; Takaya, A.; Yamamoto, T. Dual regulatory pathways of flagellar gene expression by ClpXP protease in enterohaemorrhagic Escherichia coli (2011), Microbiology, 157, 3094-3103.
[Cohn 2011] Cohn, M.T.; Kjelgaard, P.; Frees, D.; Penades, J.R.; Ingmer, H. Clp-dependent proteolysis of the LexA N-terminal domain in Staphylococcus aureus (2011), Microbiology, 157, 677-684.
[Lee 2011] Lee, B.; Kim, M.; Song, H. Structural insights into the conformational diversity of ClpP from Bacillus subtilis (2011), Mol. Cells, 32, 589-595.
[Martinez-Noel 2011] Martinez-Noel, G.; Curatti, L.; Hernandez, J.A.; Rubio, L.M. NifB and NifEN protein levels are regulated by ClpX2 under nitrogen fixation conditions in Azotobacter vinelandii (2011), Mol. Microbiol., 79, 1182-1193.
[Li 2010] Li, Y.; Yamazaki, A.; Zou, L.; Biddle, E.; Zeng, Q.; Wang, Y.; Lin, H.; Wang, Q.; Yang, C.H. ClpXP protease regulates the type III secretion system of Dickeya dadantii 3937 and is essential for the bacterial virulence (2010), Mol. Plant Microbe Interact., 23, 871-878.
[Sjoegren 2011] Sjoegren, L.L.; Clarke, A.K. Assembly of the chloroplast ATP-dependent Clp protease in Arabidopsis is regulated by the ClpT accessory proteins (2011), Plant Cell, 23, 322-332.
[Kimber 2010] Kimber, M.S.; Yu, A.Y.; Borg, M.; Leung, E.; Chan, H.S.; Houry, W.A. Structural and theoretical studies indicate that the cylindrical protease ClpP samples extended and compact conformations (2010), Structure, 18, 798-808.
[Tryggvesson 2012] Tryggvesson, A.; Stahlberg, F.M.; Mogk, A.; Zeth, K.; Clarke, A.K. Interaction specificity between the chaperone and proteolytic components of the cyanobacterial Clp protease (2012), Biochem. J., 446, 311-320.
[Sen 2013] Sen, M.; Maillard, R.; Nyquist, K.; Rodriguez-Aliaga, P.; Presse, S.; Martin, A.; Bustamante, C. The ClpXP protease unfolds substrates using a constant rate of pulling but different gears (2013), Cell, 155, X636-X646.
[Cordova 2014] Cordova, J.C.; Olivares, A.O.; Shin, Y.; Stinson, B.M.; Calmat, S.; Schmitz, K.R.; Aubin-Tam, M.E.; Baker, T.A.; Lang, M.J.; Sauer, R.T. Stochastic but highly coordinated protein unfolding and translocation by the ClpXP proteolytic machine (2014), Cell, 158, 647-658.
[Bonnet 2013] Bonnet, M.; Stegmann, M.; Maglica, Z.; Stiegeler, E.; Weber-Ban, E.; Hennecke, H.; Mesa, S. FixK2, a key regulator in Bradyrhizobium japonicum, is a substrate for the protease ClpAP in vitro (2013), FEBS Lett., 587, 88-93.
[Li 2014] Li, D.; Zhang, C.; Lu, N.; Mu, L.; He, Y.; Xu, L.; Yang, J.; Fan, Y.; Kang, Y.; Yang, C. Cloning and characterization of Clp protease proteolytic subunit 2 and its implication in clinical diagnosis of tuberculosis (2014), Int. J. Clin. Exp. Pathol., 7, 5674-5682.
[Wahl 2014] Wahl, A.; Servais, F.; Drucbert, A.S.; Foulon, C.; Fontaine, L.; Hols, P. Control of natural transformation in salivarius Streptococci through specific degradation of sigmaX by the MecA-ClpCP protease complex (2014), J. Bacteriol., 196, 2807-2816.
[Sato 2014] Sato, Y.; Takaya, A.; Mouslim, C.; Hughes, K.T.; Yamamoto, T. FliT selectively enhances proteolysis of FlhC subunit in FlhD4C2 complex by an ATP-dependent protease, ClpXP (2014), J. Biol. Chem., 289, 33001-33011.
[Derrien 2012] Derrien, B.; Majeran, W.; Effantin, G.; Ebenezer, J.; Friso, G.; van Wijk, K.J.; Steven, A.C.; Maurizi, M.R.; Vallon, O. The purification of the Chlamydomonas reinhardtii chloroplast ClpP complex: additional subunits and structural features (2012), Plant Mol. Biol., 80, 189-202.
[Personne 2013] Personne, Y.; Brown, A.; Schuessler, D.; Parish, T. Mycobacterium tuberculosis ClpP proteases are co-transcribed but exhibit different substrate specificities (2013), PLoS ONE, 8, e60228.
[Lee 2013] Lee, J.O.; Kim, J.Y.; Rhee, D.K.; Pyo, S. Streptococcus pneumoniae ClpP protease induces apoptosis via caspase-independent pathway in human neuroblastoma cells: cytoplasmic relocalization of p53 (2013), Toxicon, 70, 142-152.
[Alexopoulos 2012] Alexopoulos, J.A.; Guarne, A.; Ortega, J. ClpP: a structurally dynamic protease regulated by AAA+ proteins (2012), J. Struct. Biol., 179, 202-210.
[Zhang 2016] Zhang, Y.; Maurizi, M.R. Mitochondrial ClpP activity is required for cisplatin resistance in human cells (2016), Biochim. Biophys. Acta, 1862, 252-264 .
[Marsee 2018] Marsee, J.D.; Ridings, A.; Yu, T.; Miller, J.M. Mycobacterium tuberculosis ClpC1 N-terminal domain is dispensable for adaptor protein-dependent allosteric regulation (2018), Int. J. Mol. Sci., 19, 3651 .
[Trentini 2016] Trentini, D.B.; Suskiewicz, M.J.; Heuck, A.; Kurzbauer, R.; Deszcz, L.; Mechtler, K.; Clausen, T. Arginine phosphorylation marks proteins for degradation by a Clp protease (2016), Nature, 539, 48-53 .
[Leodolter 2015] Leodolter, J.; Warweg, J.; Weber-Ban, E. The Mycobacterium tuberculosis ClpP1P2 protease interacts asymmetrically with its ATPase partners ClpX and ClpC1 (2015), PLoS ONE, 10, e0125345 .
[Shi 2018] Shi, X.; Wu, T.; M Cole, C.; K Devaraj, N.; Joseph, S. Optimization of ClpXP activity and protein synthesis in an E. coli extract-based cell-free expression system (2018), Sci. Rep., 8, 3488 .